Regulon: GlxR regulon
Organism: Corynebacterium kroppenstedtii DSM 44385
Source: RegPrecise 3
Regulator type: Transcription factor
Regulation mode: repressor (activator)
Size: 68 genes in 47 operons
Method: comparative genomics reconstruction; positions are relative to the first gene's start codon
Biological process: Energy metabolism; Carbohydrate metabolism
Effector: Cyclic 3',5'-AMP
Regulator family: CRP
Regulator locus tag: ckrop_2008
Regulog: GlxR - Corynebacteriaceae

Regulated operons:
- whiB4. Sites: TGTGAAGTGAGTCTCA at -252 (score 4.4); TGTGATGTAGTCGACA at -151 (score 3.8); TGTGAATAGACTTACA at -123 (score 3.7). Genes: whiB4 (ckrop_2012): Predicted transcriptional regulator, WhiB family.
- acnR. Site: AGTGACGTTGATCTCG at 12 (score 3.8). Genes: acnR (ckrop_0939): Aconitase gene transcriptional regulator AcnR, TetR family.
- acn. Site: GGTGAATAAGGCCCCA at -242 (score 3.2). Genes: acn (ckrop_0938): Aconitate hydratase (EC 4.2.1.3) / 2-methylisocitrate dehydratase (EC 4.2.1.99).
- dnaB. Site: TGTGAGATTCGTCAAA at -332 (score 3.8). Genes: dnaB (ckrop_2079): Replicative DNA helicase (EC 3.6.1.-).
- gltA. Sites: TGTCGTCCACGTCACA at -272 (score 3.8); AGTGAGGTTCTACACT at -196 (score 3.8). Genes: gltA (ckrop_0444): Citrate synthase (EC 2.3.3.1).
- serB-cg2778. Site: TGTGTGTTTGCTCACT at -199 (score 4.1). Genes: serB (ckrop_1407): Phosphoserine phosphatase (EC 3.1.3.3); cg2778 (ckrop_1406): Putative hydrolase.
- glxR. Sites: CGTGACCAACCGCACA at -261 (score 3.9); TGTGAGGTGCGATACA at -98 (score 3.9). Genes: glxR (ckrop_2008): Carbohydrate and energy metabolism global transcriptional regulator GlxR, Crp family.
- glcB. Sites: TATGTTTCAGATCACA at -265 (score 4.2); TATGATCTAGATAACT at -212 (score 3.9); TGTGGTTCGCGTCACT at -190 (score 4.4); TGTTTTGTGCGTCACA at -168 (score 4.2); AGTGTTTCGCCGCACA at -100 (score 3.7). Genes: glcB (ckrop_1956): Malate synthase G (EC 2.3.3.9).
- echA3. Site: AGTGACAATCAGCACA at 36 (score 3.9). Genes: echA3 (ckrop_0533): 3-hydroxyisobutyryl-CoA hydrolase (EC 3.1.2.4).
- metE. Site: AGTGATTCGGGCCACC at -387 (score 4). Genes: metE (ckrop_1726): 5-methyltetrahydropteroyltriglutamate--homocysteine methyltransferase (EC 2.1.1.14).
- whiB1. Site: TGTGACTTTTAACACA at -278 (score 4.5). Genes: whiB1 (ckrop_1487): Predicted transcriptional regulator, WhiB family.
- serC. Sites: AGTGTAGAACCTCACT at -214 (score 3.8); TGTGACGTGGACGACA at -138 (score 3.8). Genes: serC (ckrop_0443): Phosphoserine aminotransferase (EC 2.6.1.52).
- accDA. Site: AGTGTTGTTAGCCATA at -173 (score 3.5). Genes: accDA (ckrop_0449): Acetyl-coenzyme A carboxyl transferase alpha chain (EC 6.4.1.2) / Acetyl-coenzyme A carboxyl transferase beta chain (EC 6.4.1.2).
- rpf2-ksgA-ispE-cg1040. Site: TGTGTCCTCTATCACA at -224 (score 4.4). Genes: rpf2 (ckrop_0524): Cell wall-binding protein; ksgA (ckrop_0525): Dimethyladenosine transferase (EC 2.1.1.-); ispE (ckrop_0526): 4-diphosphocytidyl-2-C-methyl-D-erythritol kinase (EC 2.7.1.148); cg1040 (ckrop_0527): Predicted ABC transporter, ATP-binding protein.
- coaA. Site: TATGAGATAGGTCATT at -28 (score 3.5). Genes: coaA (ckrop_0568): Pantothenate kinase (EC 2.7.1.33).
- fum. Sites: TATGACCTACACCACT at -140 (score 4.1); TGGGACTTACATAACA at -15 (score 3.8). Genes: fum (ckrop_0578): Fumarate hydratase class II (EC 4.2.1.2).
- cg3286-copO. Site: GGTGACCCAGGCCACC at -162 (score 3.9). Genes: cg3286 (ckrop_1939): conserved hypothetical protein; copO (ckrop_1938): Multicopper oxidase, secreted.
- fabG2-fas. Site: TGAGATTCATATCACT at -96 (score 4.4). Genes: fabG2 (ckrop_0819): 3-oxoacyl-[acyl-carrier protein] reductase (EC 1.1.1.100); fas (ckrop_0818): Acyl dehydratase.
- fadA2. Site: AGTGATATGAATCTCA at -30 (score 4.4). Genes: fadA2 (ckrop_0820): 3-ketoacyl-CoA thiolase (EC 2.3.1.16) / Acetyl-CoA acetyltransferase (EC 2.3.1.9).
- fadD5. Site: AGTAGCGTAGGTCACA at -44 (score 3.9). Genes: fadD5 (ckrop_1328): Long-chain-fatty-acid--CoA ligase (EC 6.2.1.3).
- ptsG. Site: TGTGGCGAGCCTCACA at -109 (score 4.4). Genes: ptsG (ckrop_0817): Glucose-specific PTS system, IIABC component.
- ndh. Site: TGTGATCCGACATACA at -81 (score 3.8). Genes: ndh (ckrop_0879): NADH dehydrogenase (EC 1.6.99.3).
- gap-pgk-tpiA. Site: AGTGTTGTTTGTCTCA at -144 (score 3.9). Genes: gap (ckrop_0969): NAD-dependent glyceraldehyde-3-phosphate dehydrogenase (EC 1.2.1.12); pgk (ckrop_0968): Phosphoglycerate kinase (EC 2.7.2.3); tpiA (ckrop_0967): Triosephosphate isomerase (EC 5.3.1.1).
- glnK-glnD. Site: CGTGAAGCTTGTCACC at 5 (score 3.6). Genes: glnK (ckrop_1188): Nitrogen regulatory protein PII; glnD (ckrop_1187): [Protein-PII] Uridylyltransferase.
- amtB. Site: TGGGTTTTATTTCACA at -251 (score 3.8). Genes: amtB (ckrop_1189): ammonium transporter NrgA.
- ptsH. Site: TGTGGCACATAGCACT at -180 (score 3.8). Genes: ptsH (ckrop_1094): Phosphocarrier protein of PTS system.
- sugR-pfkB-ptsF. Site: AGTGGGAAAAGTCACA at -247 (score 4.1). Genes: sugR (ckrop_1090): Sugar metabolism transcriptional regulator SugR, DeoR family; pfkB (ckrop_1091): 1-phosphofructokinase (EC 2.7.1.56); ptsF (ckrop_1092): Fructose-specific PTS, IIABC component.
- ptsI. Site: TGTGACTTTTCCCACT at -89 (score 4.1). Genes: ptsI (ckrop_1089): Phosphoenolpyruvate-protein phosphotransferase of PTS system (EC 2.7.3.9).
- rpf1. Site: AGTGTTCTTAATCACA at -218 (score 4.4). Genes: rpf1 (ckrop_0433): Resuscitation-promoting factor Rpf1.
- fadE3-fadE4. Site: TGTGATACCGATCACG at -101 (score 4.2). Genes: fadE3 (ckrop_1642): Butyryl-CoA dehydrogenase (EC 1.3.99.2); fadE4 (ckrop_1641): Probable acyl-CoA dehydrogenase (EC 1.3.99.3).
- copR-copS-copZ-copB. Site: GGTGGCCTGGGTCACC at -174 (score 3.9). Genes: copR (ckrop_1940): Copper homeostasis transcriptional regulator CopR, OmpR family; copS (ckrop_1941): Copper homeostasis regulatory system, sensor kinase; copZ (ckrop_1942): Copper insertion chaperone and transporter component; copB (ckrop_1943): Copper-translocating P-type ATPase (EC 3.6.3.4).
- leuB. Site: TGTGAGAAAGGTATCT at -22 (score 3.4). Genes: leuB (ckrop_1234): 3-isopropylmalate dehydrogenase (EC 1.1.1.85).
- famR. Site: TGTGACGACTATAACC at -87 (score 3.5). Genes: famR (ckrop_1677): Fatty acids metabolism transcriptional regulator FamR, MarR family.
- pck. Site: TGTGAAATCCGTCGCT at -139 (score 3.5). Genes: pck (ckrop_0253): Phosphoenolpyruvate carboxykinase [GTP] (EC 4.1.1.32).
- pta-ackA. Sites: TGTGCCAAACCCCACA at -126 (score 3.9); GGTGGTTCAGCACACG at -97 (score 3.4). Genes: pta (ckrop_1687): Phosphate acetyltransferase (EC 2.3.1.8); ackA (ckrop_1686): Acetate kinase (EC 2.7.2.1).
- ctaC-ctaF. Site: TGTGAGGATGCTGACA at -257 (score 3.5). Genes: ctaC (ckrop_0708): Cytochrome c oxidase polypeptide II (EC 1.9.3.1); ctaF (ckrop_0709): Cytochrome c oxidase polypeptide IV (EC 1.9.3.1).
- ltsA. Site: TGTTATTCGCGTCACA at -234 (score 4.4). Genes: ltsA (ckrop_0707): Asparagine synthetase [glutamine-hydrolyzing] (EC 6.3.5.4).
- cg3090. Site: CATGATCCATACCACA at -105 (score 3.6). Genes: cg3090 (ckrop_1972): Predicted permease, MFS family.
- fadA1-fadB1. Site: AGTGACTCATAACACA at -132 (score 4.4). Genes: fadA1 (ckrop_0258): 3-ketoacyl-CoA thiolase (EC 2.3.1.16) / Acetyl-CoA acetyltransferase (EC 2.3.1.9); fadB1 (ckrop_0257): Enoyl-CoA hydratase [isoleucine degradation] (EC 4.2.1.17) / 3-hydroxyacyl-CoA dehydrogenase (EC 1.1.1.35) / 3-hydroxybutyryl-CoA epimerase (EC 5.1.2.3).
- gdh. Site: TGAGGGATAAGTCACA at 16 (score 4.2). Genes: gdh (ckrop_0600): NADP-specific glutamate dehydrogenase (EC 1.4.1.4).
- aceA. Site: TGTGATCTGAAACATA at -256 (score 4.2). Genes: aceA (ckrop_1958): Isocitrate lyase (EC 4.1.3.1) / Methylisocitrate lyase (EC 4.1.3.30).
- fadE6. Site: TGTGACATGGGTTACG at -128 (score 3.8). Genes: fadE6 (ckrop_0571): Butyryl-CoA dehydrogenase (EC 1.3.99.2).
- thrC. Site: GGTGAAATACATCTCC at -1 (score 3.8). Genes: thrC (ckrop_0694): Threonine synthase (EC 4.2.3.1).
- sdhC-sdhA-sdhB-cg0448. Site: AGTGATGTGTATCACG at -82 (score 4.3). Genes: sdhC (ckrop_1953): Succinate dehydrogenase, cytochrome b subunit (EC 1.3.99.1); sdhA (ckrop_1952): Succinate dehydrogenase, flavoprotein subunit (EC 1.3.99.1); sdhB (ckrop_1951): Succinate dehydrogenase, iron-sulfur cluster subunit (EC 1.3.99.1); cg0448 (ckrop_1950): Conserved hypothetical protein.
- ramA. Site: TGAGAGAAAGTTCACA at -205 (score 4.1). Genes: ramA (ckrop_0422): Acetate metabolism transcriptional regulator RamA, LuxR family.
- pqo. Site: TGTTAGGTAGGTCTCA at -263 (score 4.1). Genes: pqo (ckrop_0693): Pyruvate oxidase [ubiquinone, cytochrome] (EC 1.2.2.2).
- pbp1B. Sites: TGTCGACTACATCACA at -144 (score 3.8); TGAGACTCACTTCACA at -43 (score 4.4). Genes: pbp1B (ckrop_2013): Multimodular transpeptidase-transglycosylase (EC 2.4.1.129).
